Target: DNAJB11
Organism: Homo sapiens
Identifier: Q9UBS4
Protein name: DnaJ homolog subfamily B member 11

Regulation collected from pathway and interaction resources:
- ATM (Serine-protein kinase ATM) acts on DNAJB11 [SPIKE; PMID 17525332]
- hsa-miR-29b targets the mRNA of DNAJB11 [miRTarBase; PMID 17637574]
- Binding partners, no direction known: BAG6 [HPRD, Lit-BM-17, SPIKE; PMID 16169070, 21900206, 16713569]; HSPA1A [HPRD, SPIKE; PMID 11584023, 16713569]; HSPA5 [BioGRID, HINT, IntAct; PMID 21217698, 18923428, 20335166, 26085089, 33961781]; PTN [HPRD, Lit-BM-17, SPIKE; PMID 16169070, 21900206, 16713569]; SIMC1 [HINT, IntAct, Lit-BM-17; PMID 33961781, 21900206, 26186194]; UBR1 [HPRD, Lit-BM-17, SPIKE; PMID 16169070, 21900206]

Intercellular roles and location: cell surface, cell surface ligand, ecm, intracellular